# SEMA7A
Organism: Homo sapiens
Identifier: O75326
Protein name: Semaphorin-7A

Regulation collected from pathway and interaction resources:
1. PLXNC1 (Plexin-C1) acts on SEMA7A [HINT, HPMR, HPRD, InnateDB, IntAct, Lit-BM-17, Ramilowski2015; PMID 29743476, 20727575, 10520995]
2. AR (Androgen receptor) regulates transcription of SEMA7A [HTRIdb; PMID 20610535]
3. hsa-miR-27a targets the mRNA of SEMA7A [miRTarBase; PMID 24725595]
4. Binding partners, no direction known: ABL1 [DOMINO, SPIKE; PMID 17474147]; FYN [DOMINO, SPIKE; PMID 17474147]; NCK1 [DOMINO, SPIKE; PMID 17474147]; SEMA7A [HINT, HPRD; PMID 20727575, 17377534]

Intercellular roles and location: adhesion, cell adhesion, cell surface, cell surface ligand, extracellular, intracellular, ligand, plasma membrane, plasma membrane peripheral, plasma membrane transmembrane, receptor, transmembrane